EC 2.7.1.169: pantoate kinase

Class: Transferases (EC 2.-.-.-) > Transferring phosphorus-containing groups (EC 2.7.-.-) > Phosphotransferases with an alcohol group as acceptor (EC 2.7.1.-)
Reaction catalysed:
- (R)-pantoate + ATP = (R)-4-phosphopantoate + ADP + H(+)
Rhea reactions: (R)-pantoate + ATP = (R)-4-phosphopantoate + ADP + H(+) (RHEA:28246)
Comments:
- The conversion of (R)-pantoate to (R)-4'-phosphopantothenate is part of the pathway leading to biosynthesis of 4'-phosphopantetheine, an essential cofactor of coenzyme A and acyl-carrier protein.
- In bacteria and eukaryotes this conversion is performed by condensation with beta-alanine, followed by phosphorylation (EC 6.3.2.1 and EC 2.7.1.33, respectively).
- In archaea the order of these two steps is reversed, and phosphorylation precedes condensation with beta-alanine.
Pathways recorded on its proteins:
- Cofactor biosynthesis; coenzyme A biosynthesis (3)

Swiss-Prot proteins (3 in 3 organisms):
- Methanocaldococcus jannaschii (strain ATCC 43067 / DSM 2661 / JAL-1 / JCM 10045 / NBRC 100440) (Methanococcus jannaschii): MJ0969 (Q58379)
- Methanospirillum hungatei JF-1 (strain ATCC 27890 / DSM 864 / NBRC 100397 / JF-1): Mhun_0831 (Q2FUB2)
- Thermococcus kodakarensis (strain ATCC BAA-918 / JCM 12380 / KOD1) (Pyrococcus kodakaraensis (strain KOD1)): TK2141 (Q5JHF1)
